# Scopolin
KEGG compound C01527

[Properties]
- Formula: C16H18O9
- Exact mass: 354.0951
- Mol weight: 354.31

[Reactions]
- UDP-glucose + Scopoletin <=> UDP + Scopolin (R03594, EC 2.4.1.128)

[Pathways]
- Biosynthesis of various plant secondary metabolites (map00999)
- Biosynthesis of phenylpropanoids (map01061)
- Biosynthesis of secondary metabolites (map01110)

[Classification]
- Phytochemical compounds > Phenylpropanoids > Coumarins > Coumarins
- Glycosides > O-glycosides > Coumarin glycosides

[Cross-references]
- CAS: 531-44-2
- PubChem: 4689
- KNApSAcK: C00002500
- NIKKAJI: J821.135C
